Reaction: R group 2 Coenzyme A + R group 1 Coenzyme A = 2 Rtotalcoa c
Not balanced or not checked.
Compounds:
- R group 2 Coenzyme A (MNXM162348; biggM:R2coa_cho)
- R group 1 Coenzyme A (MNXM162774; biggM:R1coa_cho)
- Rtotalcoa c (MNXM4801; biggM:Rtotalcoa), C22H31N7O17P3S*, charge -4, SMILES [*]C(=O)SCCNC(=O)CCNC(=O)[C@H](O)C(C)(C)COP(=O)([O-])OP(=O)([O-])OC[C@H]1O[C@@H](N2C=NC3=C2N=CN=C3N)[C@H](O)[C@@H]1OP(=O)([O-])[O-]

The same reaction in each source database:
- BiGG: 2 Rtotal3coa c = R group 1 Coenzyme A + R group 2 Coenzyme A

Names: R total flux 3 position

Source identifiers: BiGG RTOT_3_cho
MetaNetX MNXR138816
